Regulon: CsoR regulon
Species: Corynebacterium jeikeium K411
Database: RegPrecise 3
Biological process: Copper resistance
Effector: Copper ion, (Cu+)
Regulator family: CsoR
Regulator locus tag: jk0639
Regulog: CsoR - Corynebacteriaceae
Regulator type: Transcription factor
Regulation mode: repressor
Size: 4 genes in 2 operons
Method: comparative genomics reconstruction; positions are relative to the first gene's start codon

Regulated operons:
Operon copY-copB
  Sites: ATACCCCCAGGGGGTAT at -93 (score 6.6); ATACCCCCTGGGGGTAT at -67 (score 6.6)
  copY (jk1430): Copper insertion chaperone and transporter component
  copB (jk1429): Copper-translocating P-type ATPase (EC 3.6.3.4)
Operon copA-csoR
  Site: ATACCCCCTAGGGGTAT at -26 (score 6.5)
  copA (jk0638): Copper-translocating P-type ATPase (EC 3.6.3.4)
  csoR (jk0639): Copper resistance transcriptional regulator CsoR, CsoR family
